SMb20537 regulon
Rhizobium sp. NGR234, RegPrecise 3

Biological process: Sugar utilization
Regulator family: LacI
Regulator locus tag: NGR_c15120
Regulog: SMb20537 - Rhizobiales
Regulator type: Transcription factor
Size: 5 genes in 2 operons
Method: comparative genomics reconstruction; positions are relative to the first gene's start codon

Regulated operons:
- SMb20538. Site: ACAATGCAAATTTGCAAGTG at -49 (score 5.7). Genes: SMb20538 (NGR_c15130): Sugar ABC transporter, substrate-binding protein.
- SMb20537-COG4289-COG0111-COG1082. Site: CACTTGCAAATTTGCATTGT at -38 (score 5.7). Genes: SMb20537 (NGR_c15120): Transcriptional regulator, LacI family; COG4289 (NGR_c15110): Uncharacterized protein conserved in bacteria; COG0111 (NGR_c15100): Phosphoglycerate dehydrogenase and related dehydrogenases; COG1082 (NGR_c15090): Sugar phosphate isomerases/epimerases.
